MNXR167911: reaction in the MetaNetX namespace

Reaction: 2 hexadecanoate (MNXM108) + sn-glycerol 3-phosphocholine (MNXM1369256) + 2 H(+) (MNXM1) = 1,2-dihexadecanoyl-sn-glycero-3-phosphocholine (MNXM32122) + 2 H2O (WATER)
Mass and charge balanced.
Compounds:
- hexadecanoate (MNXM108; chebi:7896), C16H31O2, charge -1, SMILES CCCCCCCCCCCCCCCC(=O)[O-]
- sn-glycerol 3-phosphocholine (MNXM1369256; chebi:16870), C8H20NO6P, charge 0, SMILES C[N+](C)(C)CCOP(=O)([O-])OC[C@H](O)CO
- H(+) (MNXM1; mnx:PROTON), H, charge 1, SMILES [H+]
- 1,2-dihexadecanoyl-sn-glycero-3-phosphocholine (MNXM32122; chebi:72999), C40H80NO8P, charge 0, SMILES CCCCCCCCCCCCCCCC(=O)OC[C@H](COP(=O)([O-])OCC[N+](C)(C)C)OC(=O)CCCCCCCCCCCCCCC
- H2O (WATER; mnx:WATER), H2O, charge 0, SMILES [H]O[H]

The same reaction in each source database:
- Rhea 40975: 1,2-dihexadecanoyl-sn-glycero-3-phosphocholine + 2 H2O = sn-glycerol 3-phosphocholine + 2 hexadecanoate + 2 H(+)
